# GSK1482160
Type: synthetic organic

Targets:
- P2X7 [P2RX7] (allosteric modulator, binding; pKd 8.9; human; PMID 27765863)
- P2X7 [P2rx7] (allosteric modulator, negative; pIC50 6.5; rat; Reversible negative allosteric modulator; PMID 20673717)
- P2X7 [P2RX7] (allosteric modulator, negative; pIC50 8.5; human; Reversible negative allosteric modulator.; PMID 20673717)
- P2X7 [P2RX7] (antagonist; pIC50 6.9; human; PMID 31525963)